Compound: (E)-gamma-Bisabolene
KEGG compound C19748

Properties:
  Formula: C15H24
  Exact mass: 204.1878
  Mol weight: 204.35

Reactions:
  trans,trans-Farnesyl diphosphate <=> (E)-gamma-Bisabolene + Diphosphate (R09619, EC 4.2.3.59)

Pathways:
  Sesquiterpenoid and triterpenoid biosynthesis (map00909)

Classification:
  Lipids > PR  Prenol lipids > PR01 Isoprenoids > PR0103 C15 isoprenoids (sesquiterpenes) > PR010306 Bisabolane sesquiterpenoids
  Phytochemical compounds > Terpenoids > Sesquiterpenoids (C15) > Bisabolanes
  Secondary metabolites in pathway maps [br08011.html] > Biosynthetic pathways and modules of secondary metabolites

Cross-references:
  PubChem: 135626215
  LIPIDMAPS: LMPR0103060005
  KNApSAcK: C00011631
